Possible Mus musculus genes, matched automatically to the figure's text: Cs, hs, Uba2

Caption: The SUMO cycle. SUMO is conjugated to a target protein following a cascade of enzyme-catalyzed reactions. Precursor SUMO is processed by sentrin proteases (SENPs) to generate the mature SUMO form. Heterodimeric SUMO activating enzyme (Uba2/Aos1, E1) utilizes ATP to form a thioester complex with mature SUMO. In the next step, SUMO is transferred to the conjugating enzyme (Ubc9, E2), forming another thioester complex. Eventually, SUMO is conjugated to the target lysine residue often present in a –ψKxD/E- motif with the dispensable use of ligating enzyme (E3). The SUMO cycle completes when conjugated SUMO is recycled again by SENP family proteases.
Paper: SUMO and SUMOylation Pathway at the Forefront of Host Immune Response. Sajeev T. K., et al. Front Cell Dev Biol. 2021;9:681057. PMC8316833, F1
Pathway figure: SUMO and SUMOylation Pathway at the Forefront of Host Immune Response
